Relations of Homo sapiens EDRF1-DT in Comparative Toxicogenomics Database, through Pathway Commons

EDRF1-DT is affected by hydroquinone [PMID 31256213].